An unexpected inhibition of antiviral signaling by virus-encoded tumor suppressor p53 in pancreatic cancer cells
An unexpected inhibition of antiviral signaling by virus-encoded tumor suppressor p53 in pancreatic cancer cells. Eric Hastie, et al. Virology. ;483:126-140. PMC4516574, F5

The Ingenuity pathway analysis identified IFN pathway related transcripts that were differentially expressed in Suit2 cells. The cellular genes are shown with more than a 2-fold change in VSV-p53wt, VSV-p53-CC, or VSV-p53-CC/fs infected cells (compared to mock or to VSV-p53-CC/fs). (A) Cells infected with VSV-p53-CC/fs are compared to mock-infected cells. (B) Cells infected with VSV-p53wt are compared to VSV-p53-CC/fs-infected cells. Red indicated upregulated transcripts while green represents downregulated transcripts.

Text mining of the figure suggests these Homo sapiens genes: IFNG, JAK2, TYK2, STAT1, SOCS1, STAT2, PIAS1, IRF9, BAX, PSMB8, IFIT3, OAS1, IFITM1, IRF1, JAK1, IFIT1
Text mining of the figure suggests these Mus musculus genes: Ifng, Jak2, Tyk2, Stat1, Socs1, Stat2, Pias1, Irf9, Bax, Psmb8, Ifit3, Ifitm1, Irf1, rs, Jak1, Ifit1
